OptFlux repository model iCyp752: Terpenoid backbone biosynthesis
Organism: an organism that the file does not name
14 reactions and 9 genes.
The model file names no subsystems; reactions are grouped by the subsystem or pathway that their identifiers have in BiGG, VMH, KEGG or MetaCyc, so a group may be only a fragment of its pathway.

- H+ + CTP + 2-C-methyl-D-erythritol4-phosphate -> PPi + 4--cytidine5-diphospho-2-C-methyl-D-erythritol in the cytosol. CTP: 2-C-Methyl-D-erythritol 4-phosphate cytidylyltransferase (EC 2.7.7.60), encoded by PCC8801_4295.
- ATP + 4--cytidine5-diphospho-2-C-methyl-D-erythritol -> ADP + 2-phospho-4--cytidine5-diphospho-2-C-methyl-D-erythritol in the cytosol. ATP: 4-(Cytidine 5'-diphospho)-2-C-methyl-D-erythritol (EC 2.7.1.148), encoded by PCC8801_1003.
- 2-phospho-4--cytidine5-diphospho-2-C-methyl-D-erythritol -> CMP + 2-C-methyl-D-erythritol2-4-cyclodiphosphate in the cytosol. 2-Phospho-4-(cytidine 5'-diphospho)-2-C-methyl-D-erythritol (EC 4.6.1.12), encoded by PCC8801_3172.
- NADP + 2-C-methyl-D-erythritol4-phosphate <-> H+ + NADPH + 1-deoxy-D-xylulose5-phosphate in the cytosol. 1-Deoxy-D-xylulose-5-phosphate isomeroreductase (EC 1.1.1.267), encoded by PCC8801_2698.
- H+ + NADPH + 1-Hydroxy-2-methyl-2-butenyl 4-diphosphate -> H2O + NADP + DMAPP in the cytosol. dimethyallyl diphosphate:NADP+ oxidoreductase (EC 1.17.1.2), encoded by PCC8801_2610.
- Isopentenyldiphosphate <-> DMAPP in the cytosol. Isopentenyl-diphosphate delta3-delta2-isomerase (EC 5.3.3.2), encoded by PCC8801_4020.
- Isopentenyldiphosphate + DMAPP -> PPi + Geranyldiphosphate in the cytosol. Dimethylallyl-diphosphate:isopentenyl-diphosphate (EC 2.5.1.1), encoded by PCC8801_0156.
- Geranyldiphosphate + Isopentenyldiphosphate -> PPi + Farnesyldiphosphate in the cytosol. Geranyl-diphosphate:isopentenyl-diphosphate geranyltrans-transferase (EC 2.5.1.10), encoded by PCC8801_0156.
- Isopentenyldiphosphate + Farnesyldiphosphate -> PPi + Geranylgeranyl diphosphate in the cytosol. trans,trans-Farnesyl-diphosphate:isopentenyl-diphosphate (EC 2.5.1.29), encoded by PCC8801_0156.
- 3 H+ + 3 NADPH + Geranylgeranyl diphosphate -> 3 NADP + Phytyl diphosphate in the cytosol. Geranylgeranyl reductase (EC 1.3.1.83), encoded by PCC8801_0178.
- H+ + NADPH + 1-Hydroxy-2-methyl-2-butenyl 4-diphosphate -> H2O + NADP + Isopentenyldiphosphate in the cytosol. 1-hydroxy-2-methyl-2-(E)-butenyl 4-diphosphate reductase (ipdp) (NADP) (EC 1.17.1.2), encoded by PCC8801_2610.
- 7 Isopentenyldiphosphate + trans,trans,cis-Geranylgeranyl diphosphate -> 7 PPi + Bactoprenyl diphosphate in the cytosol. di-trans,poly-cis-Decaprenyl-diphosphate:isopentenyl-diphosphate (EC 2.5.1.31), encoded by PCC8801_0128.
- NADH + H+ + 1-Hydroxy-2-methyl-2-butenyl 4-diphosphate -> H2O + NAD + DMAPP in the cytosol. 1-hydroxy-2-methyl-2-(E)-butenyl 4-diphosphate reductase (dmpp) (EC 1.17.1.2), encoded by PCC8801_2610.
- NADH + H+ + 1-Hydroxy-2-methyl-2-butenyl 4-diphosphate -> H2O + NAD + Isopentenyldiphosphate in the cytosol. 1-hydroxy-2-methyl-2-(E)-butenyl 4-diphosphate reductase (ipdp) (EC 1.17.1.2), encoded by PCC8801_2610.

Genes: PCC8801_4020, PCC8801_0156, PCC8801_4295, PCC8801_1003, PCC8801_3172, PCC8801_2698, PCC8801_0128, PCC8801_2610, PCC8801_0178